3,7,11-trimethyldodeca-2,6,10-trienoic acid hexadecylamide
Bos taurus, Comparative Toxicogenomics Database, MeSH C509502

Interactions in context:
- 3,7,11-trimethyldodeca-2,6,10-trienoic acid hexadecylamide binds to and results in decreased activity of RPE65 protein (PMID 16411761)
